C1b-C2b:*-*:C1b+C1c-C1b+C2c; C1c-C2c:*-*:C1a+C1a+C1b-C1a+C1a+C2b
KEGG reaction class RC00522 (atom-type changes at the reaction centre, the different atoms and the matched atoms)

Substrate-product pairs:
- Cholesterol / Desmosterol
- 7-Dehydrocholesterol / 7-Dehydrodesmosterol
- Lathosterol / 5alpha-Cholesta-7,24-dien-3beta-ol
- Lanosterol / 24,25-Dihydrolanosterol
- 5alpha-Cholest-8-en-3beta-ol / Zymosterol
- 14-Demethyllanosterol / 4,4-Dimethyl-5alpha-cholesta-8-en-3beta-ol
- Phytyl diphosphate / Tetrahydrogeranylgeranyl diphosphate
- gamma-Carotene / 1',2'-Dihydro-gamma-carotene

Reactions:
- Cholesterol + NADP+ <=> Desmosterol + H+ + NADPH (R01457)
- Lanosterol + NADPH + H+ <=> 24,25-Dihydrolanosterol + NADP+ (R03689)
- Lathosterol + NADP+ <=> 5alpha-Cholesta-7,24-dien-3beta-ol + NADPH + H+ (R05703)
- Zymosterol + NADPH + H+ <=> 5alpha-Cholest-8-en-3beta-ol + NADP+ (R07498)
- 14-Demethyllanosterol + NADPH + H+ <=> 4,4-Dimethyl-5alpha-cholesta-8-en-3beta-ol + NADP+ (R07499)
- 7-Dehydrodesmosterol + NADPH + H+ <=> 7-Dehydrocholesterol + NADP+ (R07507)
- gamma-Carotene <=> 1',2'-Dihydro-gamma-carotene (R07540)
- Tetrahydrogeranylgeranyl diphosphate + NADPH + H+ <=> Phytyl diphosphate + NADP+ (R08756)

Pathways:
- Steroid biosynthesis (rn00100)
- Metabolic pathways (rn01100)
- Biosynthesis of secondary metabolites (rn01110)

Orthologs:
- Delta24-sterol reductase [EC:1.3.1.72 1.3.1.-] (K09828)
- geranylgeranyl diphosphate/geranylgeranyl-bacteriochlorophyllide a reductase [EC:1.3.1.83 1.3.1.111] (K10960)
